Regulon: sigM regulon
Species: Mycobacterium tuberculosis H37Rv
Database: Abasy Atlas
Regulator gene: ECF RNA polymerase sigma factor SigM

Activated targets (4):
- Rv2515c, hypothetical protein: weak evidence
- sigM, ECF RNA polymerase sigma factor SigM: strong evidence
- Rv3906c, hypothetical protein: weak evidence
- sigF, RNA polymerase sigma factor SigF: strong evidence
